Regulator: PPP1R3C
Type: protein
Organism: Homo sapiens
Identifier: Q9UQK1
Protein name: Protein phosphatase 1 regulatory subunit 3C

Targets:
PPP1R3C up-regulates GYS1 by binding. PMID 36551183
PPP1R3C up-regulates GYS2 by binding. PMID 36551183
PPP1R3C up-regulates PP1 (protein family) by binding. PMID 36551183